L-histidine degradation into L-glutamate in Caulobacter vibrioides (strain ATCC 19089 / CIP 103742 / CB 15) (Caulobacter crescentus)

Class: Amino-acid degradation

Sub-pathway: N-formimidoyl-L-glutamate from L-histidine
Step 1 of 3: Histidine ammonia-lyase, gene hutH (CC_0959), UniProt P58082, EC 4.3.1.3
  L-histidine = trans-urocanate + NH4(+) [RHEA:21232]
  Location: Cytoplasm
  Evidence for the pathway: by sequence model
Step 2 of 3: Urocanate hydratase, gene hutU (CC_0957), UniProt Q9A9M1, EC 4.2.1.49
  4-imidazolone-5-propanoate = trans-urocanate + H2O [RHEA:13101]
  Cofactors: NAD(+)
  Location: Cytoplasm
  Function: Catalyzes the conversion of urocanate to 4-imidazolone-5-propionate.
  Evidence for the pathway: by sequence model
Step 3 of 3: Imidazolonepropionase, gene hutI (CC_0960), UniProt P58079, EC 3.5.2.7
  4-imidazolone-5-propanoate + H2O = N-formimidoyl-L-glutamate [RHEA:23660]
  Cofactors: Zn(2+), Fe(3+)
  Location: Cytoplasm
  Evidence for the pathway: by sequence model
